Bergmann glia
Organism: Homo sapiens
Source: PanglaoDB, cell type

Members (41):
1. A2M, ACSBG1, ALDH1L1, AQP4, ATP7A, BICD2, BTBD17, CDC42EP4, DAO, EGFR, FABP7, GDF10, GFAP, GJA1, GJB6, GPR37L1, GRIA1, GRIA4, GRIN2B, GRIN3A, GRM3, HEPACAM, HOPX, ITGB1, ITIH3, KIFBP, METRN, NRXN3, NTSR2, P2RX7, P2RY1, PTCH1, S100B, SEPTIN4, SLC1A2, SLC1A3, SLC4A4, TTC21B, UFL1, VIM, ZEB2